Reaction: testosterone delta5-delat4-isomerase
KEGG reaction R02499
Also called: androst-5-ene-3beta,17beta-diol:NAD+ 3-oxidoreductase

Equation
Testosterone + H+ + NADH <=> Androstenediol + NAD+

Compounds
- NAD+ (C00003, C21H28N7O14P2)
- NADH (C00004, C21H29N7O14P2)
- H+ (C00080, H)
- Testosterone (C00535, C19H28O2)
- Androstenediol (C04295, C19H30O2)

Substrate-product pairs
- NAD+ / NADH (RC00001)
- Testosterone / Androstenediol (RC00146)

Pathways
- Steroid hormone biosynthesis (map00140)
- Metabolic pathways (map01100)

Enzymes
- 3beta-hydroxy-Delta5-steroid dehydrogenase (EC 1.1.1.145)
- steroid Delta-isomerase (EC 5.3.3.1)

Orthologs
- 3beta-hydroxy-Delta5-steroid dehydrogenase / steroid Delta-isomerase (HSD3B, K00070): human HSD3B1, HSD3B2

Comment
- NADPH (see R02500)
